Reaction: 3,5-dibromo-4-hydroxybenzonitrile aminohydrolase
KEGG reaction R04349

## Equation
Bromoxynil + 2 H2O <=> 3,5-Dibromo-4-hydroxybenzoate + Ammonia

## Compounds
H2O (C00001, H2O)
Ammonia (C00014, NH3)
3,5-Dibromo-4-hydroxybenzoate (C03925, C7H4Br2O3)
Bromoxynil (C04178, C7H3Br2NO)

## Substrate-product pairs
3,5-Dibromo-4-hydroxybenzoate / Bromoxynil (RC00959)

## Pathways
Fluorobenzoate degradation (map00364)
Microbial metabolism in diverse environments (map01120)

## Enzymes
bromoxynil nitrilase (EC 3.5.5.6)

## Orthologs
bromoxynil nitrilase (bxn, K20806)

## Cross-references
RHEA: 22103
